L-valine biosynthesis in Shewanella halifaxensis (strain HAW-EB4)

Class: Amino-acid biosynthesis

Sub-pathway: L-valine from pyruvate
Step 3 of 4: Dihydroxy-acid dehydratase, gene ilvD (Shal_3941), UniProt B0TJR3, EC 4.2.1.9
  (2R)-2,3-dihydroxy-3-methylbutanoate => 3-methyl-2-oxobutanoate + H2O [RHEA:24809]
  (2R,3R)-2,3-dihydroxy-3-methylpentanoate => (S)-3-methyl-2-oxopentanoate + H2O [RHEA:27694]
  Cofactors: [2Fe-2S] cluster, Mg(2+)
  Function: Functions in the biosynthesis of branched-chain amino acids. Catalyzes the dehydration of (2R,3R)-2,3-dihydroxy-3-methylpentanoate (2,3-dihydroxy-3-methylvalerate) into 2-oxo-3-methylpentanoate (2-oxo-3-methylvalerate) and of (2R)-2,3-dihydroxy-3-methylbutanoate (2,3-dihydroxyisovalerate) into 2-oxo-3-methylbutanoate (2-oxoisovalerate), the penultimate precursor to L-isoleucine and L-valine, respectively.
  Evidence for the pathway: by sequence model
